Organisms with evidence: Solanum tuberosum, Solanum lycopersicum
Source: MetaCyc

Reaction steps:
1. cholesterol + a reduced [NADPH-hemoprotein reductase] + oxygen => (22R)-hydroxycholesterol + an oxidized [NADPH-hemoprotein reductase] + H2O (EC 1.14.14.-)
   enzyme: cholesterol 22-hydroxylase [Solanum tuberosum], encoded by PGA2 (M1AUM0)
2. (22R)-hydroxycholesterol + oxygen + a reduced [NADPH-hemoprotein reductase] => 22,26-dihydroxycholesterol + H2O + an oxidized [NADPH-hemoprotein reductase] (EC 1.14.13.-)
   enzyme: 22-hydroxycholesterol 26-hydroxylase [Solanum lycopersicum], encoded by GAME8 (K4CEK4)
   enzyme: 22-hydroxycholesterol 26-hydroxylase [Solanum tuberosum], encoded by PGA1 (A0A193PE91)
3. 22,26-dihydroxycholesterol + 2-oxoglutarate + oxygen => 16α,22,26-trihydroxycholesterol + succinate + CO2 (EC 1.14.11.-)
   enzyme: 22,26-dihydroxycholesterol 16α-hydroxylase [Solanum lycopersicum], encoded by 16DOX (Q40131)
   enzyme: 22,26-dihydroxycholesterol 16α-hydroxylase [Solanum tuberosum], encoded by 16DOX (M1AUM2)
4. 16α,22,26-trihydroxycholesterol + an oxidized unknown electron carrier => furostanol-26-alcohol + a reduced unknown electron carrier
   no enzyme is linked to this step in the database
5. furostanol-26-alcohol + oxygen + a reduced [NADPH-hemoprotein reductase] => furostanol-26-aldehyde + 2 H2O + an oxidized [NADPH-hemoprotein reductase] (EC 1.14.19.-)
   enzyme: 22-hydroxycholesterol 26-oxidase [Solanum lycopersicum], encoded by GAME4 (K4DBI3)
6. furostanol-26-aldehyde + an aminated amino group donor => 26-amino-furostanol + a deaminated amino group donor (EC 2.6.1.-)
   enzyme: furostanol 26-aldehyde transaminase [Solanum lycopersicum], encoded by GAME12 (K4DBI4)
7. 26-amino-furostanol => dehydrotomatidine + H2O + H+
   no enzyme is linked to this step in the database
8. dehydrotomatidine + NADP+ => tomatid-4-en-3-one + NADPH + H+
   enzyme: dehydrotomatidine dehydrogenase/ Δ5,4 isomerase, gene not recorded (protein 3β-hydroxysteroid dehydrogenase/ Δ5,4 isomerase)
   enzyme: dehydrotomatidine dehydrogenase/ delta5,4 isomerase [Solanum lycopersicum], encoded by GAME25
9. tomatid-4-en-3-one + NADPH + H+ => tomatid-3-one + NADP+
   enzyme: tomatid-4-en-3-one 5alpha-reductase, gene not recorded
10. tomatid-3-one + NADPH + H+ <=> tomatidine + NADP+
   enzyme: tomatidone reductase, gene not recorded
11. tomatidine + UDP-α-D-galactose => tomatidine galactoside + UDP + H+ (EC 2.4.1.-)
   enzyme: tomatidine 3-O-galactosyltransferase [Solanum lycopersicum], encoded by GAME1 (E5L3R8); activated by 2-mercaptoethanol; inhibited by N-ethylmaleimide, UDP, Zn2+, Hg2+, Cu2+, UTP, Triton X-100
12. UDP-α-D-glucose + tomatidine galactoside => γ-tomatine + UDP + H+ (EC 2.4.1.-)
   enzyme: tomatine galactoside glucosyltransferase [Solanum lycopersicum], encoded by GAME17 (K4CEK6)
13. UDP-α-D-glucose + γ-tomatine => β1-tomatine + UDP + H+ (EC 2.4.1.-)
   enzyme: γ-tomatine glucosyltransferase [Solanum lycopersicum], encoded by GAME18 (K4CEK8)
14. β1-tomatine + UDP-α-D-xylose => α-tomatine + UDP + H+ (EC 2.4.2.-)
   enzyme: β1-tomatine xylosyltransferase [Solanum lycopersicum], encoded by GAME2 (E5L3S0)

Genes (11): PGA2, GAME8, PGA1, 16DOX, GAME4, GAME12, GAME25, GAME1, GAME17, GAME18, GAME2

The pathway described above is: α-tomatine biosynthesis

Identifier: PWY18C3-3
Synonyms: α-tomatine biosynthesis
Pathway class: Alkaloid Biosynthesis
Part of: superpathway of glycoalkaloid metabolism (Solanaceae)
Linked pathways: cholesterol -> cholesterol biosynthesis (plants, early side-chain reductase)
Expected taxonomic range: Solanaceae
Expected taxonomic range: Solanaceae
